METHYLENE-THF-GLU-N (cpd27449) in ModelSEED biochemistry

formula C20H21N7O5R, charge -1; SMILES *C(=O)CC[C@H](NC(=O)c1ccc(N2C[C@H]3CNc4nc(N)[nH]c(=O)c4N3C2)cc1)C(=O)[O-]

Synonyms: (-)CH2H4folate; a 5,10-methylenetetrahydrofolate; methylene-H4PteGlu(n); methylene-H4PteGlun; methylene-THF(glu)n; methylene-tetrahydropteroylpolyglutamates

MetaCyc METHYLENE-THF-GLU-N

Formed in:
- 2 Oxidized-ferredoxins + 5-METHYL-THF-GLU-N <=> 2 H+ + METHYLENE-THF-GLU-N + 2 Reduced-ferredoxins (rxn42418, EC 1.5.7.1)
- NAD + 5-METHYL-THF-GLU-N <=> NADH + H+ + METHYLENE-THF-GLU-N (rxn47086, EC 1.5.1.20)
- NAD-P-OR-NOP + 5-METHYL-THF-GLU-N <=> H+ + METHYLENE-THF-GLU-N + NADH-P-OR-NOP (rxn57288)
- 2 NAD + 2 Reduced-ferredoxins + 5-METHYL-THF-GLU-N <=> 2 NADH + METHYLENE-THF-GLU-N + 2 Oxidized-ferredoxins (rxn58370)
- NADP + 5-METHYL-THF-GLU-N <=> NADPH + H+ + METHYLENE-THF-GLU-N (rxn59600)
- ATP + L-Glutamate + METHYLENE-THF-GLU-N <=> ADP + Phosphate + METHYLENE-THF-GLU-N (rxn60836)
Consumed in:
- H2O + dCMP + METHYLENE-THF-GLU-N <=> 5-Hydroxymethyldeoxycytidylate + THF-GLU-N (rxn41931, EC 2.1.2.8)
- H2O + CMP + METHYLENE-THF-GLU-N <=> THF-GLU-N + 5-hydroxymethylcytidine 5'-phosphate (rxn43194, EC 2.1.2.-)
- FADH2 + 16S-rRNA-uracil1498 + METHYLENE-THF-GLU-N <=> FAD + THF-GLU-N + tRNA-containing-5Me-uridine54 (rxn44298, EC 2.1.1.74)
- H2O + D-Alanine + METHYLENE-THF-GLU-N <=> 2-Methylserine + THF-GLU-N (rxn44339, EC 2.1.2.7)
- H2O + GTP + Taurine + Acceptor + METHYLENE-THF-GLU-N + tRNA-uridines <=> Phosphate + GDP + 2 H+ + Donor-H2 + tRNA-containing-5-taurinomethyluridine + DIHYDROFOLATE-GLU-N (rxn45371)
- H2O + Glycine + GTP + Acceptor + METHYLENE-THF-GLU-N + tRNA-2-thiouridine34 <=> Phosphate + GDP + 2 H+ + Donor-H2 + tRNA-containing-5-CarbMeAminome-2-ThioU + DIHYDROFOLATE-GLU-N (rxn45404)
- H2O + 3-Methyl-2-oxobutanoate + METHYLENE-THF-GLU-N <=> 2-Dehydropantoate + THF-GLU-N (rxn46788)
- NAD + METHYLENE-THF-GLU-N <=> NADH + 5-10-METHENYL-THF-GLU-N (rxn46986, EC 1.5.1.15)
- NADPH + H+ + dUMP + METHYLENE-THF-GLU-N <=> NADP + dTMP + THF-GLU-N (rxn47037, EC 2.1.1.148)
- H2O + Glycine + GTP + Acceptor + METHYLENE-THF-GLU-N + tRNA-uridine34 <=> Phosphate + GDP + 2 H+ + 5-carbo-me-ami-me-ur-34-tRNALeu + Donor-H2 + DIHYDROFOLATE-GLU-N (rxn47418)
- dUMP + METHYLENE-THF-GLU-N <=> dTMP + DIHYDROFOLATE-GLU-N (rxn47426, EC 2.1.1.45)
- NADP + METHYLENE-THF-GLU-N <=> NADPH + 5-10-METHENYL-THF-GLU-N (rxn47599, EC 1.5.1.5)
- dCMP + METHYLENE-THF-GLU-N <=> Deoxy-5-methylcytidylate + DIHYDROFOLATE-GLU-N (rxn47912, EC 2.1.1.54)
- H2O + NH3 + GTP + METHYLENE-THF-GLU-N + tRNA-2-thiouridine34 <=> Phosphate + GDP + 3 H+ + tRNA-Containing-5AminoMe-2-ThioUrdines + DIHYDROFOLATE-GLU-N (rxn48194)
- H+ + 16S-rRNA-uracil1498 + METHYLENE-THF-GLU-N + NADH-P-OR-NOP <=> NAD-P-OR-NOP + THF-GLU-N + tRNA-containing-5Me-uridine54 (rxn60020)